# TRIF-related adaptor molecule
KEGG ortholog K05409
Symbol: TIRP, TRAM

Pathways:
  NF-kappa B signaling pathway (map04064)
  Necroptosis (map04217)
  Toll-like receptor signaling pathway (map04620)
  Pertussis (map05133)
  Hepatitis B (map05161)
  PD-L1 expression and PD-1 checkpoint pathway in cancer (map05235)
  Lipid and atherosclerosis (map05417)

Genes in model organisms:
  Homo sapiens (human): TICAM2
  Mus musculus (house mouse): Ticam2
  Rattus norvegicus (rat): Ticam2

References:
  Bin LH et al. TIRP, a novel Toll/interleukin-1 receptor (TIR) domain-containing adapter protein involved in TIR signaling. J Biol Chem 278:24526-32 (2003) doi:10.1074/jbc.M303451200
